NAE1 (NEDD8 activating enzyme E1 subunit 1)
Signalling relations curated in SPIKE. Organism: Homo sapiens.

- Upstream: MYC activates (+) NAE1 by transcription regulation. MYC putative target genes [Zeller 2006, PMID 17093053]
- Downstream: NAE1 regulates (effect not stated) APP. Extracted automatically from Kegg XML filespath:hsa05010
- Interacts with: APP (IP) [PMID 16189514]; FBXO11 (Y2H) [PMID 17145710]; UBQLN4 (IP) [PMID 16169070, 16713569]; NEDD8 (Y2H) [PMID 17145710]; TP53BP2 (IP) [PMID 16713569]; TP53 (Y2H) [PMID 17145710]; UBE2M (Y2H) [PMID 17145710, 17353931]; UBA3 (Y2H) [PMID 17145710]